Organism: Homo sapiens
Source: CollecTRI2
Regulator class: candidate transcription cofactor
Content: signed links from curated resources and from text mining of abstracts (ExTRI2); counts in brackets are statements of an increase or a decrease

Activated targets (35):
- ACTA1 (actin alpha 1, skeletal muscle): ExTRI2; PMID 34546211
- BMI1 (BMI1 proto-oncogene, polycomb ring finger): ExTRI2; PMID 31921558
- BRAP (BRCA1 associated protein): ExTRI2; PMID 23105109
- CASP3 (caspase 3): ExTRI2 (2 up, 0 down); PMID 19665996, 31933062
- CASP6 (caspase 6): ExTRI2; PMID 31952546
- CCND1 (cyclin D1): ExTRI2; PMID 34326621
- CDH2 (cadherin 2): ExTRI2; PMID 29467901
- DEK (DEK proto-oncogene): ExTRI2 (2 up, 0 down); PMID 34280614
- ESR1 (estrogen receptor 1): ExTRI2; PMID 33771975
- ETV4 (ETS variant transcription factor 4): ExTRI2; PMID 35422093
- FHL1 (four and a half LIM domains 1): ExTRI2; PMID 21219870
- HECTD1 (HECT domain E3 ubiquitin protein ligase 1): ExTRI2 (2 up, 0 down); PMID 29299163
- IFNA1 (interferon alpha 1): ExTRI2; PMID 24399297
- IL6 (interleukin 6): ExTRI2; PMID 31477895
- MDM2 (MDM2 proto-oncogene): ExTRI2; PMID 33061808
- MMP11 (matrix metallopeptidase 11): ExTRI2; PMID 35422093
- MMP3 (matrix metallopeptidase 3): ExTRI2; PMID 36640492
- MYC (MYC proto-oncogene, bHLH transcription factor): ExTRI2; PMID 34326621
- MYO7A (myosin VIIA): ExTRI2; PMID 35422093
- NFE2L1 (NFE2 like bZIP transcription factor 1): ExTRI2 (2 up, 0 down); PMID 27416755
- PARP1 (poly(ADP-ribose) polymerase 1): ExTRI2 (2 up, 0 down); PMID 37012401
- RAF1 (Raf-1 proto-oncogene, serine/threonine kinase): ExTRI2; PMID 23105109
- SMAD1 (SMAD family member 1): ExTRI2; PMID 28245560
- SMAD2 (SMAD family member 2): ExTRI2 (2 up, 0 down); PMID 34546211, 28245560
- SMAD3 (SMAD family member 3): ExTRI2 (2 up, 0 down); PMID 34546211, 28245560
- SMAD7 (SMAD family member 7): ExTRI2; PMID 24939309
- SRSF1 (serine and arginine rich splicing factor 1): ExTRI2; PMID 35027535
- TAB2 (TGF-beta activated kinase 1 (MAP3K7) binding protein 2): ExTRI2; PMID 31997570, 31903660
- TBK1 (TANK binding kinase 1): ExTRI2; PMID 36342281
- TGFB1 (transforming growth factor beta 1): ExTRI2; PMID 22344298
- TGFBR1 (transforming growth factor beta receptor 1): ExTRI2; PMID 34546211, 24939309, 23973329
- TOP2A (DNA topoisomerase II alpha): ExTRI2; PMID 29429988
- TP53 (tumor protein p53): ExTRI2; PMID 29593334, 37448957, 24777531, 33824497
- TRIM25 (tripartite motif containing 25): ExTRI2; PMID 29263274, 30713027
- VIM (vimentin): ExTRI2; PMID 29467901

Repressed targets (25):
- CCNE1 (cyclin E1): ExTRI2; PMID 35422093
- CCR2 (C-C motif chemokine receptor 2): ExTRI2; PMID 35422093
- CD274 (CD274 molecule): ExTRI2; PMID 26686633
- CDH1 (cadherin 1): ExTRI2; PMID 29467901
- CXCL12 (C-X-C motif chemokine ligand 12): ExTRI2; PMID 26686633
- FCN3 (ficolin 3): ExTRI2; PMID 35422093
- FMO2 (flavin containing dimethylaniline monoxygenase 2): ExTRI2; PMID 35422093
- G6PD (glucose-6-phosphate dehydrogenase): ExTRI2 (1 up, 1 down); PMID 35478295
- GSDMB (gasdermin B): ExTRI2; PMID 35422093
- HMOX1 (heme oxygenase 1): ExTRI2; PMID 31933062
- IFNB1 (interferon beta 1): ExTRI2; PMID 26061460
- IFNG (interferon gamma): ExTRI2 (0 up, 2 down); PMID 26686633
- IRS2 (insulin receptor substrate 2): ExTRI2; PMID 28126338
- KEAP1 (kelch like ECH associated protein 1): ExTRI2; PMID 34931430, 37463596
- MMP9 (matrix metallopeptidase 9): ExTRI2 (1 up, 1 down); PMID 36640492, 35422093
- NFE2L2 (NFE2 like bZIP transcription factor 2): ExTRI2 (0 up, 5 down); PMID 23727018, 34931430
- RELA (RELA proto-oncogene, NF-kB subunit): ExTRI2 (3 up, 1 down); PMID 30459344
- REXO2 (RNA exonuclease 2): ExTRI2; PMID 35422093
- SACK1A (scaffolding CK1 anchoring protein A): ExTRI2; PMID 35422093
- SART3 (spliceosome associated factor 3, U4/U6 recycling protein): ExTRI2; PMID 24984263
- TAB3 (TGF-beta activated kinase 1 (MAP3K7) binding protein 3): ExTRI2; PMID 31997570, 31903660
- TET2 (tet methylcytosine dioxygenase 2): ExTRI2; PMID 32948596
- UBE2C (ubiquitin conjugating enzyme E2 C): ExTRI2; PMID 35422093
- YAP1 (Yes1 associated transcriptional regulator): ExTRI2; PMID 36635430
- ZBTB16 (zinc finger and BTB domain containing 16): ExTRI2; PMID 35422093

Targets with no sign in the literature, given a positive sign by the database's default rules (17):
- HBA2 (hemoglobin subunit alpha 2): ExTRI2; PMID 29527788
- RNF166 (ring finger protein 166): ExTRI2; PMID 34583995
- SERPINB4 (serpin family B member 4): ExTRI2; PMID 37517516
- IKZF3 (IKAROS family zinc finger 3): ExTRI2; PMID 34583995
- SMURF2 (SMAD specific E3 ubiquitin protein ligase 2): ExTRI2; PMID 26435193
- IKZF1 (IKAROS family zinc finger 1): ExTRI2; PMID 34583995
- INA (internexin neuronal intermediate filament protein alpha): ExTRI2; PMID 37903270
- DDIT3 (DNA damage inducible transcript 3): ExTRI2; PMID 23213463
- BRD4 (bromodomain containing 4): ExTRI2; PMID 34583995
- CSNK1A1 (casein kinase 1 alpha 1): ExTRI2; PMID 34583995
- TIFAB (TIFA inhibitor): ExTRI2; PMID 32101751
- UTRN (utrophin): ExTRI2; PMID 36163170
- CARD9 (caspase recruitment domain family member 9): ExTRI2; PMID 33093067
- SHC1 (SHC adaptor protein 1): ExTRI2; PMID 36163170
- NFKBIA (NFKB inhibitor alpha): ExTRI2; PMID 17318178
- NEFL (neurofilament light chain): ExTRI2; PMID 37903270
- GSPT1 (G1 to S phase transition 1): ExTRI2; PMID 34583995

Regulator: USP15 (ubiquitin specific peptidase 15)
